Reaction: NADP(+) + 13-methyl-3-hydroxy-tetra-decanoyl-ACP = NADPH + 13-methyl-3-oxo-tetra-decanoyl-ACP
Not balanced or not checked.
Compounds:
- NADP(+) (MNXM5; chebi:58349), C21H25N7O17P3, charge -3, SMILES NC(=O)C1=CC=C[N+]([C@@H]2O[C@H](COP(=O)([O-])OP(=O)([O-])OC[C@H]3O[C@@H](N4C=NC5=C4N=CN=C5N)[C@H](OP(=O)([O-])[O-])[C@@H]3O)[C@@H](O)[C@H]2O)=C1
- 13-methyl-3-hydroxy-tetra-decanoyl-ACP (MNXM9694; seedM:cpd11538)
- NADPH (MNXM738702; chebi:57783), C21H26N7O17P3, charge -4, SMILES NC(=O)C1=CN([C@@H]2O[C@H](COP(=O)([O-])OP(=O)([O-])OC[C@H]3O[C@@H](N4C=NC5=C4N=CN=C5N)[C@H](OP(=O)([O-])[O-])[C@@H]3O)[C@@H](O)[C@H]2O)C=CC1
- 13-methyl-3-oxo-tetra-decanoyl-ACP (MNXM9695; seedM:cpd11537)

The same reaction in each source database:
- ModelSEED: NADPH + H+ + 13-methyl-3-oxo-tetra-decanoyl-ACP = NADP + 13-methyl-3-hydroxy-tetra-decanoyl-ACP

Names: 13-methyl-3-oxo-tetra-decanoyl-ACP:NADP+ oxidoreductase
EC numbers: 1.1.1.0
Source identifiers: ModelSEED rxn05401
MetaNetX MNXR134898
